# Bisoprolol Action Pathway (New) (SMP0126186, PW127771)

Organism: Homo sapiens
Category: Metabolite Pathway / Drug Action

## Description
Bisoprolol is a cardioselective beta 1 blocker. It can be administered orally, where it passes through hepatic portal circulation, and enters the bloodstream and travels to act on cardiomyocytes. In bronchial and vascular smooth muscle, bisoprolol can compete with epinephrine for beta adrenergic receptors. By competing with catecholamines for adrenergic receptors, it inhibits sympathetic stimulation of the heart. The reduction of neurotransmitters binding to beta receptor proteins in the heart inhibits adenylate cyclase type 1. Because adenylate cyclase type 1 typically activates cAMP synthesis, which in turn activates PKA production, which then activates SRC and nitric oxide synthase, its inhibition causes the inhibition of cAMP, PKA, SRC and nitric oxide synthase signaling. Following this chain of reactions, we see that the inhibition of nitric oxide synthase reduces nitric oxide production outside the cell which results in vasoconstriction. On a different end of this reaction chain, the inhibition of SRC in essence causes the activation of Caspase 3 and Caspase 9. This Caspase cascade leads to cell apoptosis. The net result of all these reactions is a decreased sympathetic effect on cardiac cells, causing the heart rate to slow and arterial blood pressure to lower; thus, bisoprolol administration and binding reduces resting heart rate, cardiac output, afterload, blood pressure and orthostatic hypotension. By prolonging diastolic time, it can prevent re-infarction. Clinically, it is used to increase atrioventricular block to treat supraventricular dysrhythmias. Bisoprolol also reduce sympathetic activity and is used to treat hypertension, angina, migraine headaches, and hypertrophic subaortic stenosis. Some side effects of using bisoprolol may include headaches, dizziness, weakness, and nausea.

## Proteins
Tropomyosin alpha-1 chain (TPM1, P09493); Tropomyosin beta chain (TPM2, P07951); Beta-1 adrenergic receptor (ADRB1, P08588); Ryanodine receptor 2 (RYR2, Q92736); cAMP-dependent protein kinase type I-alpha regulatory subunit (PRKAR1A, P10644); Sodium/calcium exchanger 1 (SLC8A1, P32418); Sarcoplasmic/endoplasmic reticulum calcium ATPase 2 (ATP2A2, P16615); cAMP-dependent protein kinase catalytic subunit alpha (PRKACA, P17612)

## Compounds and other labels in the diagram
Activation; Adenosine diphosphate; Adenosine triphosphate; Bisoprolol; Calcium; Epinephrine; Phosphate; Propranolol; Sodium; Troponin; Water

## References
PMID 29126136, PMID 33461700, PMID 31444140, PMID 22839675, PMID 10441323, PMID 10441324, PMID 2844796, PMID 1374913, PMID 11241183, PMID 14702039, PMID 15046072, PMID 8809036